# XRCC1 mutation
KEGG variant 7515v1, Homo sapiens
Type: Loss of function
Gene: XRCC1  X-ray repair cross complementing 1

## Variations
mutations; OmimVar: 194360

## Networks
Base excision repair (nt06504)

## Diseases
Autosomal recessive spinocerebellar ataxias (H01891)

## References
Hoch NC et al. XRCC1 mutation is associated with PARP1 hyperactivation and cerebellar ataxia. Nature 541:87-91 (2017) PMID:28002403
